aldehyde dehydrogenase (quinone)
Rhea reaction RHEA:13881

Enzyme classification: EC 1.2.5.2, aldehyde dehydrogenase (quinone)
Equation: an aldehyde + a quinone + H2O = a quinol + a carboxylate + H(+)
Left side:
- an aldehyde [aldehyde]: CHEBI:17478; formula CHOR, charge 0; SMILES *C=O
- a quinone [1,4-benzoquinones]: CHEBI:132124; formula C6O2R4, charge 0; SMILES [1*]C1=C([2*])C(=O)C([3*])=C([4*])C1=O
- H2O [water]: CHEBI:15377; formula H2O, charge 0; SMILES O
Right side:
- a quinol [hydroquinones]: CHEBI:24646; formula C6H2O2R4, charge 0; SMILES [1*]c1c([2*])c(O)c([3*])c([4*])c1O
- a carboxylate [carboxylic acid anion]: CHEBI:29067; formula CO2R, charge -1; SMILES [1*]C(=O)[O-]
- H(+) [hydron]: CHEBI:15378; formula H, charge 1; SMILES [H+]
Reaction SMILES (left to right): *C([H])=O.[1*]C1=C([2*])C(=O)C([3*])=C([4*])C1=O.[H]O[H]>>[1*]C1=C(O)C([4*])=C([3*])C(O)=C1[2*].[1*]C(=O)[O-].[H+]
Status: approved, chemically balanced.
Gene Ontology function: GO:0047113 aldehyde dehydrogenase (quinone) activity
Cross-references: MetaCyc 1.2.99.3-RXN; KEGG R10911
Specific form of: an aldehyde + A + H2O = a carboxylate + AH2 + H(+) (RHEA:56856)

Enzymes curated in Swiss-Prot (4 proteins, 3 organisms):
- Amycolatopsis methanolica: Aldehyde dehydrogenase beta chain (P80472)
- Comamonas testosteroni (Pseudomonas testosteroni): Aldehyde dehydrogenase beta chain (P80704); Aldehyde dehydrogenase gamma chain (P80705)
- Gluconacetobacter polyoxogenes (Acetobacter polyoxogenes): Membrane-bound aldehyde dehydrogenase [pyrroloquinoline-quinone] (P17201)

Literature: PMID:20802042, PMID:2550230, PMID:6779711
